A biochemical reaction

## Equation
L-Ornithine + (3R)-3-Hydroxyacyl-[acyl-carrier protein] <=> Lyso-ornithine lipid + Acyl-carrier protein

## Compounds
  L-Ornithine (C00077, C5H12N2O2)
  Acyl-carrier protein (C00229, HSR)
  (3R)-3-Hydroxyacyl-[acyl-carrier protein] (C01271, C3H4O2SR2)
  Lyso-ornithine lipid (C21680, C8H15N2O4R)

## Substrate-product pairs
  Acyl-carrier protein / (3R)-3-Hydroxyacyl-[acyl-carrier protein] (RC00039)
  L-Ornithine / Lyso-ornithine lipid (RC00064)

This reaction is L-ornithine Nalpha-(3R)-3-hydroxy-acyltransferase.
KEGG reaction R11801

## Enzymes
  L-ornithine Nalpha-acyltransferase (EC 2.3.2.30)

## Orthologs
  L-ornithine Nalpha-acyltransferase (olsB, K22310)

## Cross-references
  RHEA: 20636
